Reaction: NADH + 3,4-dihydroxybenzoate + chloride = NAD(+) + 3-chlorobenzoate-cis-3,4-diol
Not balanced or not checked.

The same reaction in each source database:
- ModelSEED: NAD + 1-carboxy-3-chloro-3,4-dihydroxycyclohexa-1,5-diene = NADH + Cl- + Protocatechuate

Names: RXN-10424.c

Source identifiers: ModelSEED rxn20898
MetaNetX MNXR175768
